Reaction: GDP-alpha-D-mannose(2-) (CHEBI:57527) => GDP-4-dehydro-6-deoxy-alpha-D-mannose(2-) (CHEBI:57964) + water (CHEBI:15377)

Mechanism proposal 1 (rating 3 of 3): Firstly a basic group on the enzyme, Tyr156, abstracts a proton from the C4 hydroxyl group followed by hydride transfer to the nicotinamide ring of NADP resulting in oxidation/dehydrogenation of the substrate and formation of NADPH. Then a proton is abstracted from the C5 position by a second base, Glu134, followed by syn elimination of a water molecule between C5 and C6 to give a keto-5,6 manoseen species. The final step involves a hydride transfer from NADPH to yield GDP-4-dehydro-6-deoxy-D-mannose and regeneration of NADP. Thr132 is thought to act as a proton shuffle to Tyr156. Lys160 is thought to coordinate the ribose hydroxyls of NADP as well as lowering the pKa of Tyr156, helping it to abstract protons.
Step 1. 
References: (PMID:19459932); (PMID:17974560); (PMID:10673432); (PMID:14739333)

Mechanism proposal 2 (rating 3 of 3): A second mechanism has been proposed, involving the formation of a 4-enediol/enolate species as an intermediate in the second step. The first step is as above. Step two involves the enolisation of the 4-keto group and abstraction of the C5 of the sugar by the second active site base, Glu134. Finally the hydride is transferred from NADPH to the C6 carbon followed by elimination of the water molecule at the C6 position and reprotonation of C5 by Glu134. Thr132 is thought to act as a proton shuffle in both mechanisms. Lys160 coordinates the ribose hydroxyls of NADP as well as lowering the pKa of Tyr156, helping it to abstract protons.
Step 1. 
References: (PMID:10673432); (PMID:19459932); (PMID:17974560); (PMID:14739333)

Catalytic residues:
- Thr133 (Thr132 in PDB 1db3 chain A, CATH 3.40.50.720): proton shuttle (general acid/base)
- Glu135 (Glu134 in PDB 1db3 chain A, CATH 3.40.50.720): proton shuttle (general acid/base)
- Tyr157 (Tyr156 in PDB 1db3 chain A, CATH 3.40.50.720): electrostatic stabiliser, proton shuttle (general acid/base)
- Lys161 (Lys160 in PDB 1db3 chain A, CATH 3.40.50.720): electrostatic stabiliser, modifies pKa

The enzyme is GDP-mannose 4,6-dehydratase (EC 4.2.1.47), M-CSA entry 487. Reference protein: gmd (P0AC88) of Escherichia coli (strain K12).
GDP-mannose 4,6-dehydratase (GMD) catalyses the conversion of GDP-mannose to GDP-4-dehydro-6deoxy-D-mannose in the first and regulatory step in the de novo biosynthesis of GDP-fucose. Fucose is distributed widely in the glycoconjugates of species ranging from bacteria to humans. Once synthesised it is incorporated into glycoconjugates by specific fucosyltransferases that use GDP-fucose as the fucose donor. Important glycoconjugates include the cell wall polysaccharides of bacteria that confer pathogenicity, components of mammal antigens and perhaps the best known example, the human blood group antigens. Defects in GMD activity provide insight into the diverse roles that fucose plays in biology and hence the importance of the enzyme. For example in plants, defects in GMD result in altered shoot development whilst in humans defects have been linked to immune disorders. Kinetic analysis of the protein gives evidence to suggest that the role of NADP+ does not support either of the two currently proposed mechanisms. The exact overall mechanism remains unclear.
